Type: synthetic organic

Targets:
- Cav1.1 [Cacna1s] (activator; mouse; PMID 2155469, 2451745)
- Cav1.2 [Cacna1c] (activator; rat; PMID 7514140)
- Cav1.3 [CACNA1D] (activator; human; PMID 10929716, 11285265)
- Cav1.3 [Cacna1d] (activator; rat; PMID 11487617)
- Cav1.4 [Cacna1f] (activator; mouse; PMID 14744918)
- Cav1.4 [CACNA1F] (activator; human; PMID 12853422, 14973233, 16476079)

Ligand: BAYK 8644